MNXR197641: cyanidin 3-O-(6-O-glucosyl-2-O-xylosylgalactoside) 6'''-O-hydroxycinnamoyltransferase

Reaction: 1-O-(trans-sinapoyl)-beta-D-glucose + cyanidin 3-O-(6-O-glucosyl-2-O-xylosylgalactoside) betaine = D-glucose + cyanidin 3-O-[6-O-sinapoyl-beta-D-glucosyl-(1->6)]-[beta-D-xylosyl-(1->2)]-beta-D-galactoside + H(+)
Mass and charge balanced.
Compounds:
- 1-O-(trans-sinapoyl)-beta-D-glucose (MNXM1106720; chebi:16546), C17H22O10, charge 0, SMILES COC1=CC(/C=C/C(=O)O[C@@H]2O[C@H](CO)[C@@H](O)[C@H](O)[C@H]2O)=CC(OC)=C1O
- cyanidin 3-O-(6-O-glucosyl-2-O-xylosylgalactoside) betaine (MNXM1368532; chebi:77771), C32H38O20, charge 0, SMILES [O-]C1=CC(O)=CC2=[O+]C(C3=CC(O)=C(O)C=C3)=C(O[C@@H]3O[C@H](CO[C@@H]4O[C@H](CO)[C@@H](O)[C@H](O)[C@H]4O)[C@H](O)[C@H](O)[C@H]3O[C@@H]3OC[C@@H](O)[C@H](O)[C@H]3O)C=C12
- D-glucose (MNXM1364061; chebi:4167), C6H12O6, charge 0, SMILES OC[C@H]1OC(O)[C@H](O)[C@@H](O)[C@@H]1O
- cyanidin 3-O-[6-O-sinapoyl-beta-D-glucosyl-(1->6)]-[beta-D-xylosyl-(1->2)]-beta-D-galactoside (MNXM1368274; metacycM:CPD-16528), C43H47O24, charge -1, SMILES COC1=CC(/C=C/C(=O)OC[C@H]2O[C@@H](OC[C@H]3O[C@H](OC4=CC5=C([O-])C=C([O-])C=C5[O+]=C4C4=CC=C(O)C(O)=C4)[C@H](O[C@@H]4OC[C@@H](O)[C@H](O)[C@H]4O)[C@@H](O)[C@H]3O)[C@H](O)[C@@H](O)[C@@H]2O)=CC(OC)=C1O
- H(+) (MNXM1; mnx:PROTON), H, charge 1, SMILES [H+]
EC numbers: 2.3.1.213 (cyanidin 3-O-(6-O-glucosyl-2-O-xylosylgalactoside) 6'''-O-hydroxycinnamoyltransferase)

The same reaction in each source database:
- MetaCyc RXN-15322: cyanidin 3-O-[beta-D-glucosyl-(1->6)]-[beta-D-xylosyl-(1->2)]-beta-D-galactoside + 1-O-sinapoyl-beta-D-glucose => cyanidin 3-O-[6-O-sinapoyl-beta-D-glucosyl-(1->6)]-[beta-D-xylosyl-(1->2)]-beta-D-galactoside + D-glucopyranose + H+
